Possible Homo sapiens genes, matched automatically to the figure's text: SLC2A1, PDK1, PDK4, PDC, PDK2, PDK3

Caption: A similar metabolic remodeling in heart failure and cancer. HIF1α is induced in both the failing cardiomyocyte and cancer cells, and can increase the expression of glucose transporters, glycolytic enzymes, pyruvate dehydrogenase kinase (PDK), and the reductive glutamine pathway (shown in blue font). The increase in glycolysis is accompanied with the shuttling of glycolytic intermediates into the PPP and SBP, increasing nucleotide and amino acid synthesis, respectively. Furthermore, uncoupling of glycolysis with glucose oxidation results in an increase in lactate and H+ production in the cytoplasm. Inhibition of glucose oxidation is associated with closure of the MPTP, leading to apoptosis resistance. These metabolic alterations result in decreased cardiac efficiency and contractility in the heart and increased proliferation and apoptosis resistance in the tumor. HRE, Hypoxia Response Element; GLUT, Glucose Transporter; PPP, Pentose Phosphate Pathway; SBP, Serine Biosynthetic Pathway; PDK, Pyruvate Dehydrogenase Kinase; PDC, Pyruvate Dehydrogenase Complex; ETC: Electron Transport Chain; MPTP, Mitochondrial Permeability Transition Pore.
Paper: A Similar Metabolic Profile Between the Failing Myocardium and Tumor Could Provide Alternative Therapeutic Targets in Chemotherapy-Induced Cardiotoxicity. Bruno Saleme, et al. Front Cardiovasc Med. 2018;5:61. PMC6008528, F1
Pathway figure: Metabolic remodeling in heart failure and cancer
